Organism: Homo sapiens
Category: Metabolite Pathway / Drug Action

## Summary
Mitoxantrone is an anthracenedione-derived chemotherapeutic agent used for the treatment of secondary (chronic) progressive, progressive relapsing, or worsening relapsing-remitting multiple sclerosis. Mitoxantrone binds to DNA, by doing this it intercalates into the acid nucleic chain through hydrogen bonding. This binding ends up causing crosslinks and strand breaks. Mitoxantrone can also interferes with ribonucleic acid (RNA) and is a potent inhibitor of topoisomerase II, the enzyme responsible for uncoiling and repairing damaged DNA. This drug has a cytocidal effect on proliferating cells and nonproliferation cells, this suggests that it is not a cell cycle-specific drug. Mitoxantrone is administered in an intravenous injection.

## Proteins
DNA topoisomerase 2-alpha (TOP2A, P11388); Canalicular multispecific organic anion transporter 2 (ABCC3, O15438)

## Compounds and other labels in the diagram
Apoptosis; Inhibition; Magnesium; Mitoxantrone

## References
PMID 19284573, PMID 11752352, PMID 11004693, PMID 18687447, PMID 9701490, PMID 16750460, PMID 29126136, PMID 26286294, PMID 2845399, PMID 8393377, PMID 9795238, PMID 9813153, PMID 9738950, PMID 9827529

Pathway: Mitoxantrone Action Pathway (SMP0126136, PW127718)